KNL1
Type: protein
Organism: Homo sapiens
Identifier: Q8NG31
Protein name: Outer kinetochore KNL1 complex subunit KNL1

Curated causal relations that act on it:
AURKB (Aurora kinase B) down-regulates KNL1 by phosphorylation at Ser24 (RPVRRRHsSILKPPR), Ser60 (KKNSRRVsFADTIKV).
  Evidence (PMID 20471944; Homo sapiens): To determine whether the combinatorial regulation of the kmn network by aurora b observed in vitro is critical to controlling kinetochore-microtubule attachments in vivo, we next investigated the effect of the phosphomimetic (to aspartate) and nonphosphorylatable (to alanine) mutants of dsn1, knl1, and ndc80 in vertebrate cells. We predicted that both types of mutations in critical phosphorylation sites would affect chromosome segregation, since preventing the inactivation of inappropriately attached kinetochores by aurora b (in the nonphosphorylatable mutant) or constitutively inactivating this attachment (in the phosphomimetic mutant).